SBML model, repository ianara01/signalingpathway: Regulation of gene expression by Hypoxia-inducible Factor

Organism: Homo sapiens
Publication: PMID 19788888, PMID 9822602, PMID 18187047, PMID 9000051, PMID 8663540, PMID 7539918, PMID 14668441, PMID 9840812, PMID 10202154, PMID 11959977, PMID 11959990, PMID 11063749, PMID 9632793
Annotated as: Reactome R-HSA-1234158

HIF-alpha (HIF1A, HIF2A (EPAS1), HIF3A) is translocated to the nucleus, possibly by two pathways: importin 4/7 (Chachami et al. 2009) and importin alpha/beta (Depping et al. 2008). Once in the nucleus HIF-alpha heterodimerizes with HIF-beta (ARNT) (Wang et al. 1995, Jiang et al. 1996, Tian et al. 1997, Gu et al. 1998, Erbel et al. 2003) and recruits CBP and p300 to promoters of target genes (Ebert and Bunn 1998, Kallio et al. 1998, Ema et al. 1999, Gu et al. 2001, Dames et al. 2002, Freedman et al. 2002).

Compartments: nucleoplasm GO:0005654; plasma membrane GO:0005886; extracellular region GO:0005576; cytosol GO:0005829; mitochondrial inner membrane GO:0005743

Species
- CA9 gene [nucleoplasm]: symbol species_5652231; Reactome R-HSA-5652231. Derived from a Reactome EntityWithAccessionedSequence. This is a protein
- DNA [nucleoplasm]: symbol species_29428; Reactome R-ALL-29428. Derived from a Reactome OtherEntity. Entities that we are unable or unwilling to describe in chemical detail and cannot be put in any other class. Can be used to represent complex structures in the cell that take part in a reaction but which we cannot or do not want to define molecularly, e.g. cell membrane, Holliday structure
- CREBBP [nucleoplasm]: symbol species_193545; UniProt Q92793 CREBBP; Reactome R-HSA-193545; Reactome R-MMU-193545; Reactome R-RNO-193545; Reactome R-CFA-193545; Reactome R-BTA-193545; Reactome R-SSC-193545; Reactome R-XTR-193545. Derived from a Reactome EntityWithAccessionedSequence. This is a protein
- CA9 [plasma membrane]: symbol species_1235065; UniProt Q16790 CA9; Reactome R-HSA-1235065; Reactome R-MMU-1235065; Reactome R-RNO-1235065; Reactome R-CFA-1235065; Reactome R-BTA-1235065; Reactome R-SSC-1235065; Reactome R-DRE-1235065. Derived from a Reactome EntityWithAccessionedSequence. This is a protein
- EPO gene [nucleoplasm]: symbol species_5652235; Reactome R-HSA-5652235. Derived from a Reactome EntityWithAccessionedSequence. This is a protein
- EPO [extracellular region]: symbol species_379001; UniProt P01588 EPO; Reactome R-HSA-379001; Reactome R-MMU-379001; Reactome R-RNO-379001; Reactome R-CFA-379001; Reactome R-BTA-379001; Reactome R-SSC-379001; Reactome R-DRE-379001. Derived from a Reactome EntityWithAccessionedSequence. This is a protein
- HIF-alpha [cytosol]: symbol species_1234147; Reactome R-HSA-1234147; UniProt Q9Y2N7 HIF3A; UniProt Q99814 EPAS1; UniProt Q16665 HIF1A; Reactome R-MMU-1234147; Reactome R-RNO-1234147; Reactome R-CFA-1234147; Reactome R-BTA-1234147. Derived from a Reactome DefinedSet. This is a list of alternative entities, any of which can perform the given function
- HIF-alpha [nucleoplasm]: symbol species_1234153; Reactome R-HSA-1234153; UniProt Q9Y2N7 HIF3A; UniProt Q99814 EPAS1; UniProt Q16665 HIF1A; Reactome R-MMU-1234153; Reactome R-RNO-1234153; Reactome R-CFA-1234153; Reactome R-BTA-1234153. Derived from a Reactome DefinedSet. This is a list of alternative entities, any of which can perform the given function
- VEGFA gene [nucleoplasm]: symbol species_5652230; Reactome R-HSA-5652230. Derived from a Reactome EntityWithAccessionedSequence. This is a protein
- ARNT [nucleoplasm]: symbol species_1234098; UniProt P27540 ARNT; Reactome R-HSA-1234098; Reactome R-MMU-1234098; Reactome R-RNO-1234098; Reactome R-CFA-1234098; Reactome R-CFA-1234098-2; Reactome R-CFA-1234098-3; Reactome R-BTA-1234098. Derived from a Reactome EntityWithAccessionedSequence. This is a protein
- HIGD1A gene [nucleoplasm]: symbol species_8932190; Reactome R-HSA-8932190. Derived from a Reactome EntityWithAccessionedSequence. This is a protein
- HIGD1A [mitochondrial inner membrane]: symbol species_8932180; UniProt Q9Y241 HIGD1A; Reactome R-HSA-8932180; Reactome R-MMU-8932180; Reactome R-BTA-8932180; Reactome R-SSC-8932180; Reactome R-DRE-8932180; Reactome R-DME-8932180. Derived from a Reactome EntityWithAccessionedSequence. This is a protein
- HIF [nucleoplasm]: symbol species_1234130; Reactome R-HSA-1234130; UniProt Q9Y2N7 HIF3A; UniProt Q99814 EPAS1; UniProt P27540 ARNT; UniProt Q16665 HIF1A; Reactome R-MMU-1234130; Reactome R-RNO-1234130; Reactome R-CFA-1234130. Derived from a Reactome Complex. Here is Reactomes nested structure for this complex: (Q9Y2N7, Q99814, P27540, Q16665). Reactome uses a nested structure for complexes, which cannot be fully represented in SBML Level 3 Version 1 core
- VEGFA [extracellular region]: symbol species_2975974; UniProt P15692 VEGFA; Reactome R-HSA-2975974; Reactome R-MMU-2975974; Reactome R-RNO-2975974; Reactome R-CFA-2975974; Reactome R-BTA-2975974; Reactome R-SSC-2975974; Reactome R-DRE-2975974. Derived from a Reactome EntityWithAccessionedSequence. This is a protein
- HIF:CBP:p300 [nucleoplasm]: symbol species_1234099; Reactome R-HSA-1234099; UniProt Q9Y2N7 HIF3A; UniProt Q99814 EPAS1; UniProt Q92793 CREBBP; UniProt P27540 ARNT; UniProt Q09472 EP300; UniProt Q16665 HIF1A; Reactome R-MMU-1234099. Derived from a Reactome Complex. Here is Reactomes nested structure for this complex: (Q9Y2N7, Q99814, Q92793, P27540, Q09472, Q16665). Reactome uses a nested structure for complexes, which cannot be fully represented in SBML Level 3 Version 1 core
- EP300 [nucleoplasm]: symbol species_381325; UniProt Q09472 EP300; Reactome R-HSA-381325; Reactome R-MMU-381325; Reactome R-RNO-381325; Reactome R-CFA-381325; Reactome R-BTA-381325; Reactome R-SSC-381325; Reactome R-DRE-381325. Derived from a Reactome EntityWithAccessionedSequence. This is a protein
- CITED2 [nucleoplasm]: symbol species_6804489; UniProt Q99967 CITED2; Reactome R-HSA-6804489; Reactome R-MMU-6804489; Reactome R-RNO-6804489; Reactome R-CFA-6804489; Reactome R-BTA-6804489; Reactome R-SSC-6804489; Reactome R-DRE-6804489. Derived from a Reactome EntityWithAccessionedSequence. This is a protein

Reactions
1. HIF-alpha binds ARNT (HIF1-beta) forming HIF-alpha:ARNT: HIF-alpha [nucleoplasm] + ARNT [nucleoplasm] => HIF [nucleoplasm]
   Reactome R-HSA-1234171, PMID 9000051, PMID 8663540, PMID 7539918, PMID 14668441, PMID 9840812, PMID 21479871
   HIF-alpha (HIF1A, HIF2A (EPAS1, MOP2), HIF3A isoform 1) forms a heterodimer with ARNT (HIF1-beta) (Wang et al. 1995, Jiang et al. 1996, Hogenesch et al. 1997, Tian et al. 1997, Gu et al. 1998, Erbel et al. 2003, Heikkilä et al. 2011, Zhang et al. 2014, Kim et al. 2015).
2. Expression of VEGFA: VEGFA gene [nucleoplasm] => VEGFA [extracellular region]
   stimulator: HIF:CBP:p300 [nucleoplasm]
   Reactome R-HSA-1235037, PMID 8756616, PMID 8917528, PMID 17804822
   The VEGFA (VEGF) gene is transcribed to yield mRNA and the mRNA is translated to yield protein. Hypoxia-inducible factor binds the VEGF promoter, recruits p300 and CBP, and enhances transcription.
3. HIF-alpha translocates from cytosol to nucleus: HIF-alpha [cytosol] => HIF-alpha [nucleoplasm]
   Reactome R-HSA-1234161, PMID 19788888, PMID 9822602, PMID 18187047, PMID 21479871
   HIF-alpha (HIF1A, EPAS1, HIF3A isoform 1) is translocated into the nucleus (Kallio et al. 1998, Depping et al. 2008, Chachami et al. 2009, Heikkilä et al. 2011). Importin 4 and importin 7 (Chachami et al. 2009) as well as the importin alpha/beta pathway (Depping et al. 2008) appear to be capable of interacting with HIF-alpha. During hypoxia HIF-alpha accumulates in the nucleus where it associates with CBP and p300 (Kallio et al. 1998).
4. Formation of HIF:CBP:p300 complex at promoters: DNA [nucleoplasm] + CREBBP [nucleoplasm] + HIF [nucleoplasm] + EP300 [nucleoplasm] => HIF:CBP:p300 [nucleoplasm]
   inhibitor: CITED2 [nucleoplasm]
   Reactome R-HSA-1234167, PMID 10202154, PMID 9822602, PMID 11959977, PMID 11959990, PMID 11063749, PMID 9632793
   HIF (heterodimer of HIF-alpha and HIF-beta) recruits p300 and CBP to the promoters of target genes (Kallio et al. 1998, Ebert and Bunn 1998, Ema et al. 1999, Gu et al. 2001, Dames et al. 2002, Freedman et al. 2002).
5. Expression of Carbonic Anhydrase IX (CA9): CA9 gene [nucleoplasm] => CA9 [plasma membrane]
   stimulator: HIF:CBP:p300 [nucleoplasm]
   Reactome R-HSA-1235035, PMID 11156414, PMID 15184875
   The gene encoding carbonic anhydrase IX (CA9) is transcribed to yield mRNA and the mRNA is translated to yield protein. Hypoxia-inducible factor binds the promoter of CA9 and enhances expression of CA9.
6. Expression of Erythropoietin (EPO): EPO gene [nucleoplasm] => EPO [extracellular region]
   stimulator: HIF:CBP:p300 [nucleoplasm]
   Reactome R-HSA-1235070, PMID 8387214, PMID 7836384, PMID 8663540, PMID 8917528, PMID 9027736
   The EPO gene is transcribed to yield mRNA and the mRNA is translated to yield protein. Transcription of EPO is enhanced by Hypoxia-inducible factor, which binds to the EPO promoter. The HIF heterodimer binds the promoter of the EPO gene and recruits p300 and CBP to enhance transcription of EPO.
7. Expression of HIGD1A: HIGD1A gene [nucleoplasm] => HIGD1A [mitochondrial inner membrane]
   stimulator: HIF [nucleoplasm]
   Reactome R-HSA-8932184, PMID 25683712
   The HIGD1A (RCF1A, HIG1) gene is transcribed to yield mRNA and the mRNA is translated to yield protein (Ameri et al. 2015). Expression of HIGD1A is transactivated by HIF in response to hypoxia (Ameri et al. 2015). HIF binds the promoter of the HIGD1A gene and activates transcription (Ameri et al. 2015). In some cancer cell lines the HIGD1A promoter is methylated, preventing binding of HIF. Based on inferences from mouse homologs, HIF binds the HIGD1A promoter but its inducible expression is largely independent of the CBP/p300 CH1 domain, which interacts with HIF, (Kasper et al. 2005, Kasper and Brindle 2006) and the CBP/p300 holoproteins (Kasper et al. 2014).